MNXR192875: reaction in the MetaNetX namespace

Reaction: malonyl-CoA + myristoyl-D-asparaginyl-butan-2-aminyl-acetyl-[ClbB polyketide synthase] + a holo [ClbC polyketide synthase] + H(+) = myristoyl-D-asparaginyl-butan-2-aminyl-malonyl-[ClbC polyketide synthase] + a holo [ClbB polyketide synthase] + CO2 + CoA
Mass and charge balanced.

The same reaction in each source database:
- MetaCyc RXN-21114: a holo [ClbC polyketide synthase] + myristoyl-D-asparaginyl-butan-2-aminyl-acetyl-[ClbB polyketide synthase] + malonyl-CoA + H+ => myristoyl-D-asparaginyl-butan-2-aminyl-malonyl-[ClbC polyketide synthase] + a holo [ClbB polyketide synthase] + CO2 + coenzyme A
